Ortholog: hyoscyamine dehydrogenase
KEGG ortholog K25998
Symbol: HDH

[Reactions catalysed]
- Hyoscyamine aldehyde <=> L-Hyoscyamine (R08434)

[Pathways]
- Tropane, piperidine and pyridine alkaloid biosynthesis (map00960)
- Metabolic pathways (map01100)
- Biosynthesis of secondary metabolites (map01110)

[References]
- Qiu F et al. Biochemical and metabolic insights into hyoscyamine dehydrogenase. ACS Catal 11:2912-2924 (2021) doi:10.1021/acscatal.0c04667
